Transcription factor: Sla2 (Src-like-adaptor 2)
Species: Mus musculus
Database: TRRUST v2
Content: regulatory links found by sentence-based text mining and checked by hand

Repressed targets (2):
- Cd3e (CD3 antigen, epsilon polypeptide): PMID 12024036
- Csf1r (colony stimulating factor 1 receptor): PMID 17353186
